Complex: C3G-Crkl-Shp2 complex
Species: Rattus norvegicus
Database: CORUM
Description: In untreated cells C3G is tyrosine phosphorylated constitutively and formes a stable complex with CrkL and Shp2.
Functions: transmembrane receptor protein tyrosine kinase signaling pathway
Cell line: PC12 cells
Purification: anti bait coimmunoprecipitation
Reference: PMID 11466412

Subunits (3):
- Rapgef1 (Rap guanine nucleotide exchange factor 1): C3G protein
- Crkl (CRK like proto-oncogene, adaptor protein): Crk-like protein
- Ptpn11 (protein tyrosine phosphatase, non-receptor type 11): Tyrosine-protein phosphatase non-receptor type 11
